A glycan

Properties:
Mass: 1449.3
Composition: (GlcNAc)4 (Man)3 (Xyl)1

The glycan described above: (GlcNAc)4 (Man)3 (Xyl)1
KEGG glycan G11771

Cross-references:
GlyTouCan: G19208WA
JCGGDB: JCGG-STR020129

References:
Olczak M and Watorek W. Processing of N-glycans of two yellow lupin phosphohydrolases during seed maturation and dormancy. Phytochemistry 61:645-55 (2002) PMID:12423885
